hsa-miR-939-5p
Homo sapiens, DIANA-TarBase

Experimentally supported targets (64):
- AFAP1 (actin filament associated protein 1)
- AHNAK (AHNAK nucleoprotein)
- AKT3 (AKT serine/threonine kinase 3)
- AMMECR1L (AMMECR1 like)
- AMOTL2 (angiomotin like 2)
- ANKRD52 (ankyrin repeat domain 52)
- ARID5B (AT-rich interaction domain 5B)
- ATXN1 (ataxin 1)
- BHLHE40 (basic helix-loop-helix family member e40)
- BUB3 (BUB3 mitotic checkpoint protein)
- CD276 (CD276 molecule)
- CDC42EP3 (CDC42 effector protein 3)
- CELF1 (CUGBP Elav-like family member 1)
- CENPB (centromere protein B)
- CIAO1 (cytosolic iron-sulfur assembly component 1)
- CLTC (clathrin heavy chain)
- CNN3 (calponin 3)
- CRADD (CARD and death domain containing adaptor protein)
- CSF3 (colony stimulating factor 3)
- DCAF17 (DDB1 and CUL4 associated factor 17)
- DENND5A (DENN domain containing 5A)
- DHX9 (DExH-box helicase 9)
- DNM1 (dynamin 1)
- ENC1 (ectodermal-neural cortex 1)
- GRAMD1A (GRAM domain containing 1A)
- H2AC7 (H2A clustered histone 7)
- HLA-B (major histocompatibility complex, class I, B)
- HMGA1 (high mobility group AT-hook 1)
- HNRNPL (heterogeneous nuclear ribonucleoprotein L)
- HSPA5 (heat shock protein family A (Hsp70) member 5)
- IQCJ-SCHIP1 (IQCJ-SCHIP1 readthrough)
- ITGB8 (integrin subunit beta 8)
- JAK1 (Janus kinase 1)
- KLHL24 (kelch like family member 24)
- MICAL2 (microtubule associated monooxygenase, calponin and LIM domain containing 2)
- NAV2 (neuron navigator 2)
- NEK7 (NIMA related kinase 7)
- NFKBIZ (NFKB inhibitor zeta)
- PFN1 (profilin 1)
- PHF1 (PHD finger protein 1)
- PLAGL1 (PLAG1 like zinc finger 1)
- PPT2 (palmitoyl-protein thioesterase 2)
- PREP (prolyl endopeptidase)
- QRICH1 (glutamine rich 1)
- RAD54L2 (RAD54 like 2)
- RGS4 (regulator of G protein signaling 4)
- RND3 (Rho family GTPase 3)
- SAE1 (SUMO1 activating enzyme subunit 1)
- SCRN1 (secernin 1)
- SERINC1 (serine incorporator 1)
- SLC1A5 (solute carrier family 1 member 5)
- SMG1 (SMG1 nonsense mediated mRNA decay associated PI3K related kinase)
- STAT1 (signal transducer and activator of transcription 1)
- STAU1 (staufen double-stranded RNA binding protein 1)
- SURF4 (surfeit 4)
- TGFBR1 (transforming growth factor beta receptor 1)
- TLN1 (talin 1)
- TNPO3 (transportin 3)
- TRAM1 (translocation associated membrane protein 1)
- TRIM25 (tripartite motif containing 25)
- TSEN34 (tRNA splicing endonuclease subunit 34)
- TTYH3 (tweety family member 3)
- TWIST2 (twist family bHLH transcription factor 2)
- VGLL3 (vestigial like family member 3)
